Organism: Caenorhabditis elegans

Receptors in cell-cell communication lists:
glp-1 (Protein glp-1): listed by Armingol 2022; Notch signaling; membrane-bound; DLL to Notch; literature supported
lin-12 (Protein lin-12): listed by Armingol 2022; Notch signaling; membrane-bound; DLL to Notch; literature supported

Ligand: dsl-5